Reaction: 1,2-Diacyl-sn-glycerol(22:6(4Z,7Z,10Z,13Z,16Z,19Z)/18:2(9Z,12Z)) (MNXM1091581) + phosphate (MNXM9) = 1-4,7,10,13,16,19-docosahexaenoyl-2-9,12-octadecadienoyl-sn-glycerol-3-phosphate (MNXM1093588) + H2O (WATER)
Not balanced or not checked.
Compounds:
- 1,2-Diacyl-sn-glycerol(22:6(4Z,7Z,10Z,13Z,16Z,19Z)/18:2(9Z,12Z)) (MNXM1091581; biggM:12dgr226n3182n6)
- phosphate (MNXM9; chebi:43474), HO4P, charge -2, SMILES [H]OP(=O)([O-])[O-]
- 1-4,7,10,13,16,19-docosahexaenoyl-2-9,12-octadecadienoyl-sn-glycerol-3-phosphate (MNXM1093588; biggM:pa226n3182n6)
- H2O (WATER; mnx:WATER), H2O, charge 0, SMILES [H]O[H]

The same reaction in each source database:
- BiGG: Phosphate + 1,2-Diacyl-sn-glycerol(22:6(4Z,7Z,10Z,13Z,16Z,19Z)/18:2(9Z,12Z)) = H2O H2O + 1-4,7,10,13,16,19-docosahexaenoyl-2-9,12-octadecadienoyl-sn-glycerol-3-phosphate

Names: Phosphatidate phosphatase(22:6(4Z,7Z,10Z,13Z,16Z,19Z)/18:2(9Z,12Z))

Source identifiers: BiGG PAPA_DHA_LNA_c
MetaNetX MNXR160233
